Central Metabolism in Lactococcus lactis subsp. cremoris MG1363
Subsystem of iNF517, a genome-scale metabolic model of Lactococcus lactis subsp. cremoris MG1363. It holds 2 reactions and 1 gene.

1. Oxidative decarboxylation of acetolacate chemical
   (S)-2-Acetolactate + H+ + 0.5 O2 → CO2 + Diacetyl + H2O  (cytosol)

2. R R  butanediol dehydrogenase, EC 1.1.1.4
   R R 2 3 Butanediol + NAD+ ⇌ R Acetoin + H+ + NADH  (cytosol)
   Genes: LLMG_RS08265
   MetaNetX MNXR96327